Curated chemical-gene interactions, Comparative Toxicogenomics Database (part 107 of 110)
Organism: Homo sapiens

- [NOG protein co-treated with Valproic Acid co-treated with the compound co-treated with 4-(5-benzo(1,3)dioxol-5-yl-4-pyridin-2-yl-1H-imidazol-2-yl)benzamide] results in increased expression of VHRT mRNA (PMID 27188386)
- [NOG protein co-treated with Valproic Acid co-treated with the compound co-treated with 4-(5-benzo(1,3)dioxol-5-yl-4-pyridin-2-yl-1H-imidazol-2-yl)benzamide] results in increased expression of VKORC1 mRNA (PMID 27188386)
- [NOG protein co-treated with Valproic Acid co-treated with the compound co-treated with 4-(5-benzo(1,3)dioxol-5-yl-4-pyridin-2-yl-1H-imidazol-2-yl)benzamide] results in increased expression of VMP1 mRNA (PMID 27188386)
- [NOG protein co-treated with Valproic Acid co-treated with the compound co-treated with 4-(5-benzo(1,3)dioxol-5-yl-4-pyridin-2-yl-1H-imidazol-2-yl)benzamide] results in increased expression of VPS13A mRNA (PMID 27188386)
- [NOG protein co-treated with Valproic Acid co-treated with the compound co-treated with 4-(5-benzo(1,3)dioxol-5-yl-4-pyridin-2-yl-1H-imidazol-2-yl)benzamide] results in increased expression of VTCN1 mRNA (PMID 27188386)
- [NOG protein co-treated with Valproic Acid co-treated with the compound co-treated with 4-(5-benzo(1,3)dioxol-5-yl-4-pyridin-2-yl-1H-imidazol-2-yl)benzamide] results in increased expression of WARS1 mRNA (PMID 27188386)
- [NOG protein co-treated with Valproic Acid co-treated with the compound co-treated with 4-(5-benzo(1,3)dioxol-5-yl-4-pyridin-2-yl-1H-imidazol-2-yl)benzamide] results in increased expression of WASIR2 mRNA (PMID 27188386)
- [NOG protein co-treated with Valproic Acid co-treated with the compound co-treated with 4-(5-benzo(1,3)dioxol-5-yl-4-pyridin-2-yl-1H-imidazol-2-yl)benzamide] results in increased expression of WDPCP mRNA (PMID 27188386)
- [NOG protein co-treated with Valproic Acid co-treated with the compound co-treated with 4-(5-benzo(1,3)dioxol-5-yl-4-pyridin-2-yl-1H-imidazol-2-yl)benzamide] results in increased expression of WDR17 mRNA (PMID 27188386)
- [NOG protein co-treated with Valproic Acid co-treated with the compound co-treated with 4-(5-benzo(1,3)dioxol-5-yl-4-pyridin-2-yl-1H-imidazol-2-yl)benzamide] results in increased expression of WDR47 mRNA (PMID 27188386)
- [NOG protein co-treated with Valproic Acid co-treated with the compound co-treated with 4-(5-benzo(1,3)dioxol-5-yl-4-pyridin-2-yl-1H-imidazol-2-yl)benzamide] results in increased expression of WDR72 mRNA (PMID 27188386)
- [NOG protein co-treated with Valproic Acid co-treated with the compound co-treated with 4-(5-benzo(1,3)dioxol-5-yl-4-pyridin-2-yl-1H-imidazol-2-yl)benzamide] results in increased expression of WDR77 mRNA (PMID 27188386)
- [NOG protein co-treated with Valproic Acid co-treated with the compound co-treated with 4-(5-benzo(1,3)dioxol-5-yl-4-pyridin-2-yl-1H-imidazol-2-yl)benzamide] results in increased expression of WDSUB1 mRNA (PMID 27188386)
- [NOG protein co-treated with Valproic Acid co-treated with the compound co-treated with 4-(5-benzo(1,3)dioxol-5-yl-4-pyridin-2-yl-1H-imidazol-2-yl)benzamide] results in increased expression of WFDC21P mRNA (PMID 27188386)
- [NOG protein co-treated with Valproic Acid co-treated with the compound co-treated with 4-(5-benzo(1,3)dioxol-5-yl-4-pyridin-2-yl-1H-imidazol-2-yl)benzamide] results in increased expression of WFDC2 mRNA (PMID 27188386)
- [NOG protein co-treated with Valproic Acid co-treated with the compound co-treated with 4-(5-benzo(1,3)dioxol-5-yl-4-pyridin-2-yl-1H-imidazol-2-yl)benzamide] results in increased expression of WIF1 mRNA (PMID 27188386)
- [NOG protein co-treated with Valproic Acid co-treated with the compound co-treated with 4-(5-benzo(1,3)dioxol-5-yl-4-pyridin-2-yl-1H-imidazol-2-yl)benzamide] results in increased expression of WLS mRNA (PMID 27188386)
- [NOG protein co-treated with Valproic Acid co-treated with the compound co-treated with 4-(5-benzo(1,3)dioxol-5-yl-4-pyridin-2-yl-1H-imidazol-2-yl)benzamide] results in increased expression of WNT2 mRNA (PMID 27188386)
- [NOG protein co-treated with Valproic Acid co-treated with the compound co-treated with 4-(5-benzo(1,3)dioxol-5-yl-4-pyridin-2-yl-1H-imidazol-2-yl)benzamide] results in increased expression of WNT4 mRNA (PMID 27188386)
- [NOG protein co-treated with Valproic Acid co-treated with the compound co-treated with 4-(5-benzo(1,3)dioxol-5-yl-4-pyridin-2-yl-1H-imidazol-2-yl)benzamide] results in increased expression of WNT5A mRNA (PMID 27188386)
- [NOG protein co-treated with Valproic Acid co-treated with the compound co-treated with 4-(5-benzo(1,3)dioxol-5-yl-4-pyridin-2-yl-1H-imidazol-2-yl)benzamide] results in increased expression of WNT6 mRNA (PMID 27188386)
- [NOG protein co-treated with Valproic Acid co-treated with the compound co-treated with 4-(5-benzo(1,3)dioxol-5-yl-4-pyridin-2-yl-1H-imidazol-2-yl)benzamide] results in increased expression of WRNIP1 mRNA (PMID 27188386)
- [NOG protein co-treated with Valproic Acid co-treated with the compound co-treated with 4-(5-benzo(1,3)dioxol-5-yl-4-pyridin-2-yl-1H-imidazol-2-yl)benzamide] results in increased expression of WWC1 mRNA (PMID 27188386)
- [NOG protein co-treated with Valproic Acid co-treated with the compound co-treated with 4-(5-benzo(1,3)dioxol-5-yl-4-pyridin-2-yl-1H-imidazol-2-yl)benzamide] results in increased expression of WWOX mRNA (PMID 27188386)
- [NOG protein co-treated with Valproic Acid co-treated with the compound co-treated with 4-(5-benzo(1,3)dioxol-5-yl-4-pyridin-2-yl-1H-imidazol-2-yl)benzamide] results in increased expression of WWTR1 mRNA (PMID 27188386)
- [NOG protein co-treated with Valproic Acid co-treated with the compound co-treated with 4-(5-benzo(1,3)dioxol-5-yl-4-pyridin-2-yl-1H-imidazol-2-yl)benzamide] results in increased expression of XAGE2 mRNA (PMID 27188386)
- [NOG protein co-treated with Valproic Acid co-treated with the compound co-treated with 4-(5-benzo(1,3)dioxol-5-yl-4-pyridin-2-yl-1H-imidazol-2-yl)benzamide] results in increased expression of XCR1 mRNA (PMID 27188386)
- [NOG protein co-treated with Valproic Acid co-treated with the compound co-treated with 4-(5-benzo(1,3)dioxol-5-yl-4-pyridin-2-yl-1H-imidazol-2-yl)benzamide] results in increased expression of XKR4 mRNA (PMID 27188386)
- [NOG protein co-treated with Valproic Acid co-treated with the compound co-treated with 4-(5-benzo(1,3)dioxol-5-yl-4-pyridin-2-yl-1H-imidazol-2-yl)benzamide] results in increased expression of YAP1 mRNA (PMID 27188386)
- [NOG protein co-treated with Valproic Acid co-treated with the compound co-treated with 4-(5-benzo(1,3)dioxol-5-yl-4-pyridin-2-yl-1H-imidazol-2-yl)benzamide] results in increased expression of ZC3HAV1 mRNA (PMID 27188386)
- [NOG protein co-treated with Valproic Acid co-treated with the compound co-treated with 4-(5-benzo(1,3)dioxol-5-yl-4-pyridin-2-yl-1H-imidazol-2-yl)benzamide] results in increased expression of ZDHHC23 mRNA (PMID 27188386)
- [NOG protein co-treated with Valproic Acid co-treated with the compound co-treated with 4-(5-benzo(1,3)dioxol-5-yl-4-pyridin-2-yl-1H-imidazol-2-yl)benzamide] results in increased expression of ZDHHC8BP mRNA (PMID 27188386)
- [NOG protein co-treated with Valproic Acid co-treated with the compound co-treated with 4-(5-benzo(1,3)dioxol-5-yl-4-pyridin-2-yl-1H-imidazol-2-yl)benzamide] results in increased expression of ZFAS1 mRNA (PMID 27188386)
- [NOG protein co-treated with Valproic Acid co-treated with the compound co-treated with 4-(5-benzo(1,3)dioxol-5-yl-4-pyridin-2-yl-1H-imidazol-2-yl)benzamide] results in increased expression of ZFHX3 mRNA (PMID 27188386)
- [NOG protein co-treated with Valproic Acid co-treated with the compound co-treated with 4-(5-benzo(1,3)dioxol-5-yl-4-pyridin-2-yl-1H-imidazol-2-yl)benzamide] results in increased expression of ZFP36L2 mRNA (PMID 27188386)
- [NOG protein co-treated with Valproic Acid co-treated with the compound co-treated with 4-(5-benzo(1,3)dioxol-5-yl-4-pyridin-2-yl-1H-imidazol-2-yl)benzamide] results in increased expression of ZFP3 mRNA (PMID 27188386)
- [NOG protein co-treated with Valproic Acid co-treated with the compound co-treated with 4-(5-benzo(1,3)dioxol-5-yl-4-pyridin-2-yl-1H-imidazol-2-yl)benzamide] results in increased expression of ZFP42 mRNA (PMID 27188386)
- [NOG protein co-treated with Valproic Acid co-treated with the compound co-treated with 4-(5-benzo(1,3)dioxol-5-yl-4-pyridin-2-yl-1H-imidazol-2-yl)benzamide] results in increased expression of ZFPM2 mRNA (PMID 27188386)
- [NOG protein co-treated with Valproic Acid co-treated with the compound co-treated with 4-(5-benzo(1,3)dioxol-5-yl-4-pyridin-2-yl-1H-imidazol-2-yl)benzamide] results in increased expression of ZHX2 mRNA (PMID 27188386)
- [NOG protein co-treated with Valproic Acid co-treated with the compound co-treated with 4-(5-benzo(1,3)dioxol-5-yl-4-pyridin-2-yl-1H-imidazol-2-yl)benzamide] results in increased expression of ZIC3 mRNA (PMID 27188386)
- [NOG protein co-treated with Valproic Acid co-treated with the compound co-treated with 4-(5-benzo(1,3)dioxol-5-yl-4-pyridin-2-yl-1H-imidazol-2-yl)benzamide] results in increased expression of ZMAT4 mRNA (PMID 27188386)
- [NOG protein co-treated with Valproic Acid co-treated with the compound co-treated with 4-(5-benzo(1,3)dioxol-5-yl-4-pyridin-2-yl-1H-imidazol-2-yl)benzamide] results in increased expression of ZNF165 mRNA (PMID 27188386)
- [NOG protein co-treated with Valproic Acid co-treated with the compound co-treated with 4-(5-benzo(1,3)dioxol-5-yl-4-pyridin-2-yl-1H-imidazol-2-yl)benzamide] results in increased expression of ZNF204P mRNA (PMID 27188386)
- [NOG protein co-treated with Valproic Acid co-treated with the compound co-treated with 4-(5-benzo(1,3)dioxol-5-yl-4-pyridin-2-yl-1H-imidazol-2-yl)benzamide] results in increased expression of ZNF233 mRNA (PMID 27188386)
- [NOG protein co-treated with Valproic Acid co-treated with the compound co-treated with 4-(5-benzo(1,3)dioxol-5-yl-4-pyridin-2-yl-1H-imidazol-2-yl)benzamide] results in increased expression of ZNF235 mRNA (PMID 27188386)
- [NOG protein co-treated with Valproic Acid co-treated with the compound co-treated with 4-(5-benzo(1,3)dioxol-5-yl-4-pyridin-2-yl-1H-imidazol-2-yl)benzamide] results in increased expression of ZNF540 mRNA (PMID 27188386)
- [NOG protein co-treated with Valproic Acid co-treated with the compound co-treated with 4-(5-benzo(1,3)dioxol-5-yl-4-pyridin-2-yl-1H-imidazol-2-yl)benzamide] results in increased expression of ZNF600 mRNA (PMID 27188386)
- [NOG protein co-treated with Valproic Acid co-treated with the compound co-treated with 4-(5-benzo(1,3)dioxol-5-yl-4-pyridin-2-yl-1H-imidazol-2-yl)benzamide] results in increased expression of ZNF750 mRNA (PMID 27188386)
- [NOG protein co-treated with Valproic Acid co-treated with the compound co-treated with 4-(5-benzo(1,3)dioxol-5-yl-4-pyridin-2-yl-1H-imidazol-2-yl)benzamide] results in increased expression of ZNF804A mRNA (PMID 27188386)
- [NOG protein co-treated with Valproic Acid co-treated with the compound co-treated with 4-(5-benzo(1,3)dioxol-5-yl-4-pyridin-2-yl-1H-imidazol-2-yl)benzamide] results in increased expression of ZNF83 mRNA (PMID 27188386)
- [NOG protein co-treated with Valproic Acid co-treated with the compound co-treated with 4-(5-benzo(1,3)dioxol-5-yl-4-pyridin-2-yl-1H-imidazol-2-yl)benzamide] results in increased expression of ZNG1A mRNA (PMID 27188386)
- [NOG protein co-treated with Valproic Acid co-treated with the compound co-treated with 4-(5-benzo(1,3)dioxol-5-yl-4-pyridin-2-yl-1H-imidazol-2-yl)benzamide] results in increased expression of ZSCAN12 mRNA (PMID 27188386)
- [NOG protein co-treated with Valproic Acid co-treated with the compound co-treated with 4-(5-benzo(1,3)dioxol-5-yl-4-pyridin-2-yl-1H-imidazol-2-yl)benzamide] results in increased expression of ZYG11A mRNA (PMID 27188386)
- [NOG protein co-treated with Vorinostat co-treated with the compound co-treated with 4-(5-benzo(1,3)dioxol-5-yl-4-pyridin-2-yl-1H-imidazol-2-yl)benzamide] results in decreased expression of NR2E1 mRNA (PMID 27188386)
- [NOG protein co-treated with Vorinostat co-treated with the compound co-treated with 4-(5-benzo(1,3)dioxol-5-yl-4-pyridin-2-yl-1H-imidazol-2-yl)benzamide] results in decreased expression of NRG1 mRNA (PMID 27188386)
- [NOG protein co-treated with Vorinostat co-treated with the compound co-treated with 4-(5-benzo(1,3)dioxol-5-yl-4-pyridin-2-yl-1H-imidazol-2-yl)benzamide] results in decreased expression of NRXN3 mRNA (PMID 27188386)
- [NOG protein co-treated with Vorinostat co-treated with the compound co-treated with 4-(5-benzo(1,3)dioxol-5-yl-4-pyridin-2-yl-1H-imidazol-2-yl)benzamide] results in decreased expression of NSD2 mRNA (PMID 27188386)
- [NOG protein co-treated with Vorinostat co-treated with the compound co-treated with 4-(5-benzo(1,3)dioxol-5-yl-4-pyridin-2-yl-1H-imidazol-2-yl)benzamide] results in decreased expression of OPRK1 mRNA (PMID 27188386)
- [NOG protein co-treated with Vorinostat co-treated with the compound co-treated with 4-(5-benzo(1,3)dioxol-5-yl-4-pyridin-2-yl-1H-imidazol-2-yl)benzamide] results in decreased expression of OTUB2 mRNA (PMID 27188386)
- [NOG protein co-treated with Vorinostat co-treated with the compound co-treated with 4-(5-benzo(1,3)dioxol-5-yl-4-pyridin-2-yl-1H-imidazol-2-yl)benzamide] results in decreased expression of PARD3B mRNA (PMID 27188386)
- [NOG protein co-treated with Vorinostat co-treated with the compound co-treated with 4-(5-benzo(1,3)dioxol-5-yl-4-pyridin-2-yl-1H-imidazol-2-yl)benzamide] results in decreased expression of PDE10A mRNA (PMID 27188386)
- [NOG protein co-treated with Vorinostat co-treated with the compound co-treated with 4-(5-benzo(1,3)dioxol-5-yl-4-pyridin-2-yl-1H-imidazol-2-yl)benzamide] results in decreased expression of PDE7A mRNA (PMID 27188386)
- [NOG protein co-treated with Vorinostat co-treated with the compound co-treated with 4-(5-benzo(1,3)dioxol-5-yl-4-pyridin-2-yl-1H-imidazol-2-yl)benzamide] results in decreased expression of PER3 mRNA (PMID 27188386)
- [NOG protein co-treated with Vorinostat co-treated with the compound co-treated with 4-(5-benzo(1,3)dioxol-5-yl-4-pyridin-2-yl-1H-imidazol-2-yl)benzamide] results in decreased expression of PIP4K2A mRNA (PMID 27188386)
- [NOG protein co-treated with Vorinostat co-treated with the compound co-treated with 4-(5-benzo(1,3)dioxol-5-yl-4-pyridin-2-yl-1H-imidazol-2-yl)benzamide] results in decreased expression of PLXNC1 mRNA (PMID 27188386)
- [NOG protein co-treated with Vorinostat co-treated with the compound co-treated with 4-(5-benzo(1,3)dioxol-5-yl-4-pyridin-2-yl-1H-imidazol-2-yl)benzamide] results in decreased expression of PON1 mRNA (PMID 27188386)
- [NOG protein co-treated with Vorinostat co-treated with the compound co-treated with 4-(5-benzo(1,3)dioxol-5-yl-4-pyridin-2-yl-1H-imidazol-2-yl)benzamide] results in decreased expression of POU3F1 mRNA (PMID 27188386)
- [NOG protein co-treated with Vorinostat co-treated with the compound co-treated with 4-(5-benzo(1,3)dioxol-5-yl-4-pyridin-2-yl-1H-imidazol-2-yl)benzamide] results in decreased expression of PRDM16-DT mRNA (PMID 27188386)
- [NOG protein co-treated with Vorinostat co-treated with the compound co-treated with 4-(5-benzo(1,3)dioxol-5-yl-4-pyridin-2-yl-1H-imidazol-2-yl)benzamide] results in decreased expression of PRDM16 mRNA (PMID 27188386)
- [NOG protein co-treated with Vorinostat co-treated with the compound co-treated with 4-(5-benzo(1,3)dioxol-5-yl-4-pyridin-2-yl-1H-imidazol-2-yl)benzamide] results in decreased expression of PRICKLE1 mRNA (PMID 27188386)
- [NOG protein co-treated with Vorinostat co-treated with the compound co-treated with 4-(5-benzo(1,3)dioxol-5-yl-4-pyridin-2-yl-1H-imidazol-2-yl)benzamide] results in decreased expression of PROK2 mRNA (PMID 27188386)
- [NOG protein co-treated with Vorinostat co-treated with the compound co-treated with 4-(5-benzo(1,3)dioxol-5-yl-4-pyridin-2-yl-1H-imidazol-2-yl)benzamide] results in decreased expression of PRR5L mRNA (PMID 27188386)
- [NOG protein co-treated with Vorinostat co-treated with the compound co-treated with 4-(5-benzo(1,3)dioxol-5-yl-4-pyridin-2-yl-1H-imidazol-2-yl)benzamide] results in decreased expression of PRSS23 mRNA (PMID 27188386)
- [NOG protein co-treated with Vorinostat co-treated with the compound co-treated with 4-(5-benzo(1,3)dioxol-5-yl-4-pyridin-2-yl-1H-imidazol-2-yl)benzamide] results in decreased expression of PSAT1 mRNA (PMID 27188386)
- [NOG protein co-treated with Vorinostat co-treated with the compound co-treated with 4-(5-benzo(1,3)dioxol-5-yl-4-pyridin-2-yl-1H-imidazol-2-yl)benzamide] results in decreased expression of PTCH1 mRNA (PMID 27188386)
- [NOG protein co-treated with Vorinostat co-treated with the compound co-treated with 4-(5-benzo(1,3)dioxol-5-yl-4-pyridin-2-yl-1H-imidazol-2-yl)benzamide] results in decreased expression of PTGS1 mRNA (PMID 27188386)
- [NOG protein co-treated with Vorinostat co-treated with the compound co-treated with 4-(5-benzo(1,3)dioxol-5-yl-4-pyridin-2-yl-1H-imidazol-2-yl)benzamide] results in decreased expression of PTPN5 mRNA (PMID 27188386)
- [NOG protein co-treated with Vorinostat co-treated with the compound co-treated with 4-(5-benzo(1,3)dioxol-5-yl-4-pyridin-2-yl-1H-imidazol-2-yl)benzamide] results in decreased expression of PTPRN2 mRNA (PMID 27188386)
- [NOG protein co-treated with Vorinostat co-treated with the compound co-treated with 4-(5-benzo(1,3)dioxol-5-yl-4-pyridin-2-yl-1H-imidazol-2-yl)benzamide] results in decreased expression of PXK mRNA (PMID 27188386)
- [NOG protein co-treated with Vorinostat co-treated with the compound co-treated with 4-(5-benzo(1,3)dioxol-5-yl-4-pyridin-2-yl-1H-imidazol-2-yl)benzamide] results in decreased expression of PYROXD2 mRNA (PMID 27188386)
- [NOG protein co-treated with Vorinostat co-treated with the compound co-treated with 4-(5-benzo(1,3)dioxol-5-yl-4-pyridin-2-yl-1H-imidazol-2-yl)benzamide] results in decreased expression of RALB mRNA (PMID 27188386)
- [NOG protein co-treated with Vorinostat co-treated with the compound co-treated with 4-(5-benzo(1,3)dioxol-5-yl-4-pyridin-2-yl-1H-imidazol-2-yl)benzamide] results in decreased expression of RASA2 mRNA (PMID 27188386)
- [NOG protein co-treated with Vorinostat co-treated with the compound co-treated with 4-(5-benzo(1,3)dioxol-5-yl-4-pyridin-2-yl-1H-imidazol-2-yl)benzamide] results in decreased expression of RASSF10 mRNA (PMID 27188386)
- [NOG protein co-treated with Vorinostat co-treated with the compound co-treated with 4-(5-benzo(1,3)dioxol-5-yl-4-pyridin-2-yl-1H-imidazol-2-yl)benzamide] results in decreased expression of RAX mRNA (PMID 27188386)
- [NOG protein co-treated with Vorinostat co-treated with the compound co-treated with 4-(5-benzo(1,3)dioxol-5-yl-4-pyridin-2-yl-1H-imidazol-2-yl)benzamide] results in decreased expression of RBM47 mRNA (PMID 27188386)
- [NOG protein co-treated with Vorinostat co-treated with the compound co-treated with 4-(5-benzo(1,3)dioxol-5-yl-4-pyridin-2-yl-1H-imidazol-2-yl)benzamide] results in decreased expression of RFPL2 mRNA (PMID 27188386)
- [NOG protein co-treated with Vorinostat co-treated with the compound co-treated with 4-(5-benzo(1,3)dioxol-5-yl-4-pyridin-2-yl-1H-imidazol-2-yl)benzamide] results in decreased expression of RFPL3 mRNA (PMID 27188386)
- [NOG protein co-treated with Vorinostat co-treated with the compound co-treated with 4-(5-benzo(1,3)dioxol-5-yl-4-pyridin-2-yl-1H-imidazol-2-yl)benzamide] results in decreased expression of RGMA mRNA (PMID 27188386)
- [NOG protein co-treated with Vorinostat co-treated with the compound co-treated with 4-(5-benzo(1,3)dioxol-5-yl-4-pyridin-2-yl-1H-imidazol-2-yl)benzamide] results in decreased expression of RIBC1 mRNA (PMID 27188386)
- [NOG protein co-treated with Vorinostat co-treated with the compound co-treated with 4-(5-benzo(1,3)dioxol-5-yl-4-pyridin-2-yl-1H-imidazol-2-yl)benzamide] results in decreased expression of RNF130 mRNA (PMID 27188386)
- [NOG protein co-treated with Vorinostat co-treated with the compound co-treated with 4-(5-benzo(1,3)dioxol-5-yl-4-pyridin-2-yl-1H-imidazol-2-yl)benzamide] results in decreased expression of RTN1 mRNA (PMID 27188386)
- [NOG protein co-treated with Vorinostat co-treated with the compound co-treated with 4-(5-benzo(1,3)dioxol-5-yl-4-pyridin-2-yl-1H-imidazol-2-yl)benzamide] results in decreased expression of RYR3 mRNA (PMID 27188386)
- [NOG protein co-treated with Vorinostat co-treated with the compound co-treated with 4-(5-benzo(1,3)dioxol-5-yl-4-pyridin-2-yl-1H-imidazol-2-yl)benzamide] results in decreased expression of SALL2 mRNA (PMID 27188386)
- [NOG protein co-treated with Vorinostat co-treated with the compound co-treated with 4-(5-benzo(1,3)dioxol-5-yl-4-pyridin-2-yl-1H-imidazol-2-yl)benzamide] results in decreased expression of SALL3 mRNA (PMID 27188386)
- [NOG protein co-treated with Vorinostat co-treated with the compound co-treated with 4-(5-benzo(1,3)dioxol-5-yl-4-pyridin-2-yl-1H-imidazol-2-yl)benzamide] results in decreased expression of SALL4 mRNA (PMID 27188386)
- [NOG protein co-treated with Vorinostat co-treated with the compound co-treated with 4-(5-benzo(1,3)dioxol-5-yl-4-pyridin-2-yl-1H-imidazol-2-yl)benzamide] results in decreased expression of SCUBE3 mRNA (PMID 27188386)
- [NOG protein co-treated with Vorinostat co-treated with the compound co-treated with 4-(5-benzo(1,3)dioxol-5-yl-4-pyridin-2-yl-1H-imidazol-2-yl)benzamide] results in decreased expression of SEL1L3 mRNA (PMID 27188386)
- [NOG protein co-treated with Vorinostat co-treated with the compound co-treated with 4-(5-benzo(1,3)dioxol-5-yl-4-pyridin-2-yl-1H-imidazol-2-yl)benzamide] results in decreased expression of SEMA4D mRNA (PMID 27188386)
- [NOG protein co-treated with Vorinostat co-treated with the compound co-treated with 4-(5-benzo(1,3)dioxol-5-yl-4-pyridin-2-yl-1H-imidazol-2-yl)benzamide] results in decreased expression of SFRP1 mRNA (PMID 27188386)
- [NOG protein co-treated with Vorinostat co-treated with the compound co-treated with 4-(5-benzo(1,3)dioxol-5-yl-4-pyridin-2-yl-1H-imidazol-2-yl)benzamide] results in decreased expression of SHISAL1 mRNA (PMID 27188386)
- [NOG protein co-treated with Vorinostat co-treated with the compound co-treated with 4-(5-benzo(1,3)dioxol-5-yl-4-pyridin-2-yl-1H-imidazol-2-yl)benzamide] results in decreased expression of SIX3 mRNA (PMID 27188386)
- [NOG protein co-treated with Vorinostat co-treated with the compound co-treated with 4-(5-benzo(1,3)dioxol-5-yl-4-pyridin-2-yl-1H-imidazol-2-yl)benzamide] results in decreased expression of SLC16A8 mRNA (PMID 27188386)
- [NOG protein co-treated with Vorinostat co-treated with the compound co-treated with 4-(5-benzo(1,3)dioxol-5-yl-4-pyridin-2-yl-1H-imidazol-2-yl)benzamide] results in decreased expression of SLC27A2 mRNA (PMID 27188386)
- [NOG protein co-treated with Vorinostat co-treated with the compound co-treated with 4-(5-benzo(1,3)dioxol-5-yl-4-pyridin-2-yl-1H-imidazol-2-yl)benzamide] results in decreased expression of SLC2A12 mRNA (PMID 27188386)
- [NOG protein co-treated with Vorinostat co-treated with the compound co-treated with 4-(5-benzo(1,3)dioxol-5-yl-4-pyridin-2-yl-1H-imidazol-2-yl)benzamide] results in decreased expression of SLC6A8 mRNA (PMID 27188386)
- [NOG protein co-treated with Vorinostat co-treated with the compound co-treated with 4-(5-benzo(1,3)dioxol-5-yl-4-pyridin-2-yl-1H-imidazol-2-yl)benzamide] results in decreased expression of SLC7A3 mRNA (PMID 27188386)
- [NOG protein co-treated with Vorinostat co-treated with the compound co-treated with 4-(5-benzo(1,3)dioxol-5-yl-4-pyridin-2-yl-1H-imidazol-2-yl)benzamide] results in decreased expression of SMAD2 mRNA (PMID 27188386)
- [NOG protein co-treated with Vorinostat co-treated with the compound co-treated with 4-(5-benzo(1,3)dioxol-5-yl-4-pyridin-2-yl-1H-imidazol-2-yl)benzamide] results in decreased expression of SMOC1 mRNA (PMID 27188386)
- [NOG protein co-treated with Vorinostat co-treated with the compound co-treated with 4-(5-benzo(1,3)dioxol-5-yl-4-pyridin-2-yl-1H-imidazol-2-yl)benzamide] results in decreased expression of SNX25 mRNA (PMID 27188386)
- [NOG protein co-treated with Vorinostat co-treated with the compound co-treated with 4-(5-benzo(1,3)dioxol-5-yl-4-pyridin-2-yl-1H-imidazol-2-yl)benzamide] results in decreased expression of SOCS3 mRNA (PMID 27188386)
- [NOG protein co-treated with Vorinostat co-treated with the compound co-treated with 4-(5-benzo(1,3)dioxol-5-yl-4-pyridin-2-yl-1H-imidazol-2-yl)benzamide] results in decreased expression of SORCS2 mRNA (PMID 27188386)
- [NOG protein co-treated with Vorinostat co-treated with the compound co-treated with 4-(5-benzo(1,3)dioxol-5-yl-4-pyridin-2-yl-1H-imidazol-2-yl)benzamide] results in decreased expression of SORL1 mRNA (PMID 27188386)
- [NOG protein co-treated with Vorinostat co-treated with the compound co-treated with 4-(5-benzo(1,3)dioxol-5-yl-4-pyridin-2-yl-1H-imidazol-2-yl)benzamide] results in decreased expression of SOX1 mRNA (PMID 27188386)
- [NOG protein co-treated with Vorinostat co-treated with the compound co-treated with 4-(5-benzo(1,3)dioxol-5-yl-4-pyridin-2-yl-1H-imidazol-2-yl)benzamide] results in decreased expression of SOX2 mRNA (PMID 27188386)
- [NOG protein co-treated with Vorinostat co-treated with the compound co-treated with 4-(5-benzo(1,3)dioxol-5-yl-4-pyridin-2-yl-1H-imidazol-2-yl)benzamide] results in decreased expression of SOX2-OT mRNA (PMID 27188386)
- [NOG protein co-treated with Vorinostat co-treated with the compound co-treated with 4-(5-benzo(1,3)dioxol-5-yl-4-pyridin-2-yl-1H-imidazol-2-yl)benzamide] results in decreased expression of SOX6 mRNA (PMID 27188386)
- [NOG protein co-treated with Vorinostat co-treated with the compound co-treated with 4-(5-benzo(1,3)dioxol-5-yl-4-pyridin-2-yl-1H-imidazol-2-yl)benzamide] results in decreased expression of SPMIP5 mRNA (PMID 27188386)
- [NOG protein co-treated with Vorinostat co-treated with the compound co-treated with 4-(5-benzo(1,3)dioxol-5-yl-4-pyridin-2-yl-1H-imidazol-2-yl)benzamide] results in decreased expression of SPRY1 mRNA (PMID 27188386)
- [NOG protein co-treated with Vorinostat co-treated with the compound co-treated with 4-(5-benzo(1,3)dioxol-5-yl-4-pyridin-2-yl-1H-imidazol-2-yl)benzamide] results in decreased expression of STAT5B mRNA (PMID 27188386)
- [NOG protein co-treated with Vorinostat co-treated with the compound co-treated with 4-(5-benzo(1,3)dioxol-5-yl-4-pyridin-2-yl-1H-imidazol-2-yl)benzamide] results in decreased expression of STC2 mRNA (PMID 27188386)
- [NOG protein co-treated with Vorinostat co-treated with the compound co-treated with 4-(5-benzo(1,3)dioxol-5-yl-4-pyridin-2-yl-1H-imidazol-2-yl)benzamide] results in decreased expression of STK32A mRNA (PMID 27188386)
- [NOG protein co-treated with Vorinostat co-treated with the compound co-treated with 4-(5-benzo(1,3)dioxol-5-yl-4-pyridin-2-yl-1H-imidazol-2-yl)benzamide] results in decreased expression of STK38 mRNA (PMID 27188386)
- [NOG protein co-treated with Vorinostat co-treated with the compound co-treated with 4-(5-benzo(1,3)dioxol-5-yl-4-pyridin-2-yl-1H-imidazol-2-yl)benzamide] results in decreased expression of SUSD6 mRNA (PMID 27188386)
- [NOG protein co-treated with Vorinostat co-treated with the compound co-treated with 4-(5-benzo(1,3)dioxol-5-yl-4-pyridin-2-yl-1H-imidazol-2-yl)benzamide] results in decreased expression of TBC1D30 mRNA (PMID 27188386)
- [NOG protein co-treated with Vorinostat co-treated with the compound co-treated with 4-(5-benzo(1,3)dioxol-5-yl-4-pyridin-2-yl-1H-imidazol-2-yl)benzamide] results in decreased expression of TBL1X mRNA (PMID 27188386)
- [NOG protein co-treated with Vorinostat co-treated with the compound co-treated with 4-(5-benzo(1,3)dioxol-5-yl-4-pyridin-2-yl-1H-imidazol-2-yl)benzamide] results in decreased expression of TESMIN mRNA (PMID 27188386)
- [NOG protein co-treated with Vorinostat co-treated with the compound co-treated with 4-(5-benzo(1,3)dioxol-5-yl-4-pyridin-2-yl-1H-imidazol-2-yl)benzamide] results in decreased expression of TIMP3 mRNA (PMID 27188386)
- [NOG protein co-treated with Vorinostat co-treated with the compound co-treated with 4-(5-benzo(1,3)dioxol-5-yl-4-pyridin-2-yl-1H-imidazol-2-yl)benzamide] results in decreased expression of TJP1 mRNA (PMID 27188386)
- [NOG protein co-treated with Vorinostat co-treated with the compound co-treated with 4-(5-benzo(1,3)dioxol-5-yl-4-pyridin-2-yl-1H-imidazol-2-yl)benzamide] results in decreased expression of TMEM178A mRNA (PMID 27188386)
- [NOG protein co-treated with Vorinostat co-treated with the compound co-treated with 4-(5-benzo(1,3)dioxol-5-yl-4-pyridin-2-yl-1H-imidazol-2-yl)benzamide] results in decreased expression of TMEM35A mRNA (PMID 27188386)
- [NOG protein co-treated with Vorinostat co-treated with the compound co-treated with 4-(5-benzo(1,3)dioxol-5-yl-4-pyridin-2-yl-1H-imidazol-2-yl)benzamide] results in decreased expression of TMEM74 mRNA (PMID 27188386)
- [NOG protein co-treated with Vorinostat co-treated with the compound co-treated with 4-(5-benzo(1,3)dioxol-5-yl-4-pyridin-2-yl-1H-imidazol-2-yl)benzamide] results in decreased expression of TOR4A mRNA (PMID 27188386)
- [NOG protein co-treated with Vorinostat co-treated with the compound co-treated with 4-(5-benzo(1,3)dioxol-5-yl-4-pyridin-2-yl-1H-imidazol-2-yl)benzamide] results in decreased expression of TOX3 mRNA (PMID 27188386)
- [NOG protein co-treated with Vorinostat co-treated with the compound co-treated with 4-(5-benzo(1,3)dioxol-5-yl-4-pyridin-2-yl-1H-imidazol-2-yl)benzamide] results in decreased expression of TPD52 mRNA (PMID 27188386)
- [NOG protein co-treated with Vorinostat co-treated with the compound co-treated with 4-(5-benzo(1,3)dioxol-5-yl-4-pyridin-2-yl-1H-imidazol-2-yl)benzamide] results in decreased expression of TRIB1 mRNA (PMID 27188386)
- [NOG protein co-treated with Vorinostat co-treated with the compound co-treated with 4-(5-benzo(1,3)dioxol-5-yl-4-pyridin-2-yl-1H-imidazol-2-yl)benzamide] results in decreased expression of TSHZ3 mRNA (PMID 27188386)

Compound: dorsomorphin (MeSH C516138)
